A biochemical reaction

## Equation
2-Hydroxybenzoyl-CoA + NADH + H+ + Oxygen <=> Gentisyl-CoA + NAD+ + H2O

## Compounds
  H2O (C00001, H2O)
  NAD+ (C00003, C21H28N7O14P2)
  NADH (C00004, C21H29N7O14P2)
  Oxygen (C00007, O2)
  H+ (C00080, H)
  2-Hydroxybenzoyl-CoA (C20394, C28H40N7O18P3S)
  Gentisyl-CoA (C21081, C28H40N7O19P3S)

## Substrate-product pairs
  NAD+ / NADH (RC00001)
  2-Hydroxybenzoyl-CoA / Gentisyl-CoA (RC00490)

This reaction is salicyloyl-CoA,NADH:oxygen oxidoreductase (5-hydroxylating).
KEGG reaction R11056

## Enzymes
  salicyloyl-CoA 5-hydroxylase (EC 1.14.13.209)

## Cross-references
  RHEA: 48011
